Text mining of the figure suggests these Homo sapiens genes: C1QC, C1S, C1R, C1QB, C1QA, PRKG1

Caption: Model for cooperativity between PfCDPK5 and PfPKG. The progress along the parasite egress pathway is promoted by activation of PfPKG. At low levels of PfPKG activation, the protease cascade and calcium signaling pathway are initiated. PfCDPK5 activation, together with PfPKG, leads to further progression of the protease cascade and triggered release of micronemes required for parasite egress (detected by PfAMA1 translocation, shown in red). Under physiological conditions, this step requires both PfCDPK5 and PfPKG. The discharge of micronemes completes the egress process with the release of invasive merozoites. The requirement for PfCDPK5 can be bypassed by supraphysiological activation of PfPKG by either BIPPO or physical disruption. PVM, parasitophorous vacuolar membrane.
Paper: Calcium-Dependent Protein Kinase 5 Is Required for Release of Egress-Specific Organelles in Plasmodium falciparum. Sabrina Absalon, et al. mBio. 2018 Jan-Feb;9(1):e00130-18. PMC5829822, F6
Pathway figure: Model for cooperativity between PfCDPK5 and PfPKG
